One subsystem of iECABU_c1320, a genome-scale metabolic model of Escherichia coli ABU 83972: 23 reactions and 24 genes.

- D-Erythrose 4-phosphate + H2O + Phosphoenolpyruvate => 2-Dehydro-3-deoxy-D-arabino-heptonate 7-phosphate + Phosphate in the cytosol. 3-deoxy-D-arabino-heptulosonate 7-phosphate synthetase (EC 2.5.1.54), encoded by aroF or aroG or aroH.
- 2-Dehydro-3-deoxy-D-arabino-heptonate 7-phosphate => 3-Dehydroquinate + Phosphate in the cytosol. 3-dehydroquinate synthase (EC 4.2.3.4), encoded by aroB.
- 3-Dehydroquinate => 3-Dehydroshikimate + H2O in the cytosol. 3-dehydroquinate dehydratase, irreversible (EC 4.2.1.10), encoded by aroD.
- 3-Dehydroshikimate + H+ + Nicotinamide adenine dinucleotide phosphate - reduced <=> Nicotinamide adenine dinucleotide phosphate + Shikimate in the cytosol. Shikimate dehydrogenase (EC 1.1.1.25, 1.1.1.282), encoded by ydiB or aroE.
- ATP + Shikimate => ADP + H+ + Shikimate 5-phosphate in the cytosol. Shikimate kinase (EC 2.7.1.71), encoded by aroK or aroL.
- Phosphoenolpyruvate + Shikimate 5-phosphate <=> 5-O-(1-Carboxyvinyl)-3-phosphoshikimate + Phosphate in the cytosol. 3-phosphoshikimate 1-carboxyvinyltransferase (EC 2.5.1.19), encoded by aroA.
- 5-O-(1-Carboxyvinyl)-3-phosphoshikimate => Chorismate + Phosphate in the cytosol. Chorismate synthase (EC 4.2.3.5), encoded by aroC.
- Chorismate + L-Glutamine => Anthranilate + L-Glutamate + H+ + Pyruvate in the cytosol. Anthranilate synthase (EC 4.1.3.27), encoded by trpD and trpE.
- Acetyl-CoA + Anthranilate => N-Acetylanthranilate + Coenzyme A in the cytosol. Acetyl-CoA:anthranilate acetyltransferase, encoded by nhoA.
- Anthranilate + 5-Phospho-alpha-D-ribose 1-diphosphate => Diphosphate + N-(5-Phospho-D-ribosyl)anthranilate in the cytosol. Anthranilate phosphoribosyltransferase (EC 2.4.2.18), encoded by trpD.
- N-(5-Phospho-D-ribosyl)anthranilate => 1-(2-Carboxyphenylamino)-1-deoxy-D-ribulose 5-phosphate in the cytosol. Phosphoribosylanthranilate isomerase (irreversible) (EC 5.3.1.24), encoded by trpC.
- 1-(2-Carboxyphenylamino)-1-deoxy-D-ribulose 5-phosphate + H+ => C'-(3-Indolyl)-glycerol 3-phosphate + CO2 + H2O in the cytosol. Indole-3-glycerol-phosphate synthase (EC 4.1.1.48), encoded by trpC.
- C'-(3-Indolyl)-glycerol 3-phosphate + L-Serine => Glyceraldehyde 3-phosphate + H2O + L-Tryptophan in the cytosol. Tryptophan synthase (indoleglycerol phosphate) (EC 4.2.1.20), encoded by trpA and trpB.
- H2O + L-Tryptophan <=> Indole + Ammonium + Pyruvate in the cytosol. Tryptophanase (L-tryptophan) (EC 4.1.99.1), encoded by tnaA.
- Indole + L-Serine => H2O + L-Tryptophan in the cytosol. Tryptophan synthase (indole) (EC 4.2.1.122, 4.2.1.20), encoded by trpA and trpB.
- C'-(3-Indolyl)-glycerol 3-phosphate => Glyceraldehyde 3-phosphate + Indole in the cytosol. Tryptophan synthase (indoleglycerol phosphate) (EC 4.1.2.8, 4.2.1.20), encoded by trpA and trpB.
- 2-Oxoglutarate + L-Phenylalanine <=> L-Glutamate + Phenylpyruvate in the cytosol. Phenylalanine transaminase (EC 2.6.1.57, 2.6.1.5, 2.6.1.9, 2.6.1.1), encoded by tyrB or aspC or ilvE.
- 2-Oxoglutarate + L-Tyrosine <=> 3-(4-Hydroxyphenyl)pyruvate + L-Glutamate in the cytosol. Tyrosine transaminase (EC 2.6.1.57, 2.6.1.5, 2.6.1.9, 2.6.1.1), encoded by tyrB or aspC.
- Chorismate => Prephenate in the cytosol. Chorismate mutase (EC 5.4.99.5), encoded by pheA or tyrA.
- Nicotinamide adenine dinucleotide + Prephenate => 3-(4-Hydroxyphenyl)pyruvate + CO2 + Nicotinamide adenine dinucleotide - reduced in the cytosol. Prephenate dehydrogenase (EC 1.3.1.12), encoded by tyrA.
- H+ + Prephenate => CO2 + H2O + Phenylpyruvate in the cytosol. Prephenate dehydratase (EC 4.2.1.91, 4.2.1.51), encoded by pheA.
- Nicotinamide adenine dinucleotide + Quinate <=> 3-Dehydroquinate + 2 H+ + Nicotinamide adenine dinucleotide - reduced in the cytosol. Quinate dehydrogenase (EC 1.1.1.24, 1.1.1.282), encoded by ydiB.
- H2O + Phosphotyrosine => Phosphate + L-Tyrosine in the periplasm. Phospho-L-tyrosine phosphatase (periplasmic), encoded by aphA.

Genes: nhoA, trpD, trpE, pheA, tyrA, aroC, aroB, aroD, aroF, aroG, aroH, trpC, tyrB, aspC, ilvE, aroA, ydiB, aroE, aroK, aroL, tnaA, trpA, trpB, aphA

Subsystem: Tyrosine, Tryptophan, and Phenylalanine Metabolism